A KEGG ortholog group

Pathways:
- Photosynthesis - antenna proteins (map00196)
- Metabolic pathways (map01100)

Functional classification:
- KEGG Orthology (KO) > Brite Hierarchies > Protein families: metabolism > Photosynthesis proteins
- Photosynthesis proteins > Antenna proteins > Light-harvesting chlorophyll-protein complex (LHC) - Plant, Green alga [OT] > LHCI

The ortholog described above: light-harvesting complex I chlorophyll a/b binding protein 1
KEGG ortholog K08907
Symbol: LHCA1

Genes in model organisms:
- Arabidopsis thaliana (thale cress): LHCA1
- Oryza sativa japonica (Japanese rice): 4340892

References:
- Storf S et al. Pigment binding, fluorescence properties, and oligomerization behavior of Lhca5, a novel light-harvesting protein. J Biol Chem 280:5163-8 (2005) doi:10.1074/jbc.M411248200
